Pathway: glycerol degradation via glycerol kinase pathway
Organism: Vibrio cholerae serotype O1 (strain ATCC 39541 / Classical Ogawa 395 / O395)

Class: Polyol metabolism

Sub-pathway: sn-glycerol 3-phosphate from glycerol
Step 1 of 1: Glycerol kinase, gene glpK (VC0395_0682), UniProt A5EZR2, EC 2.7.1.30
  glycerol + ATP = sn-glycerol 3-phosphate + ADP + H(+) [RHEA:21644]
  Regulation: Inhibited by fructose 1,6-bisphosphate (FBP).
  Function: Key enzyme in the regulation of glycerol uptake and metabolism. Catalyzes the phosphorylation of glycerol to yield sn-glycerol 3-phosphate.
  Evidence for the pathway: by sequence model

Sub-pathway: glycerone phosphate from sn-glycerol 3-phosphate (anaerobic route)
Step 1 of 1: Anaerobic glycerol-3-phosphate dehydrogenase subunit B, gene glpB (VC0395_0687), UniProt A5EZR7, EC 1.1.5.3
  a quinone + sn-glycerol 3-phosphate = dihydroxyacetone phosphate + a quinol [RHEA:18977]
  Cofactors: FMN
  Function: Conversion of glycerol 3-phosphate to dihydroxyacetone. Uses fumarate or nitrate as electron acceptor.
  Evidence for the pathway: by sequence model
